phosphoribosylformylglycinamidine synthase subunit PurL
KEGG ortholog K23269
Symbol: purL
EC: 6.3.5.3

Reactions catalysed:
* ATP + 5'-Phosphoribosyl-N-formylglycinamide + L-Glutamine + H2O <=> ADP + Orthophosphate + 2-(Formamido)-N1-(5'-phosphoribosyl)acetamidine + L-Glutamate (R04463)

Pathways:
* Purine metabolism (map00230)
* Metabolic pathways (map01100)
* Biosynthesis of secondary metabolites (map01110)

Modules:
* De novo purine biosynthesis, PRPP + glutamine => IMP (M00048)

Functional classification:
* Enzymes > 6. Ligases > 6.3  Forming carbon-nitrogen bonds > 6.3.5  Carbon-nitrogen ligases with glutamine as amido-N-donor > 6.3.5.3  phosphoribosylformylglycinamidine synthase

Genes in model organisms:
* Bacillus subtilis subsp. subtilis 168: purL
* Mycobacterium tuberculosis H37Rv: purL
* Synechocystis sp. PCC 6803: purL

Cross-references:
* COG: COG0046
* GO: 0004642

References:
* Hoskins AA et al. The formylglycinamide ribonucleotide amidotransferase complex from Bacillus subtilis: metabolite-mediated complex formation. Biochemistry 43:10314-27 (2004) doi:10.1021/bi049127h
